Kinetic measurements of one enzymatic reaction
Lactococcus lactis subsp. cremoris: Dipeptidases (EC 3.4.13), Q9AH13. Source: Purification and characterisation of a lactococcal aminoacylase (PMID 12682714).
  forward direction; rate law Michaelis-Menten; recombinant; pH 7, 30 °C; Km(L-Leucyl-L-methionine) 0.0111 ± 0.002 M, concentration(L-Leucyl-L-methionine) 0.001 to 0.04 M, concentration(unknown compound) 0.02 mg/ml, Vmax 0.001398 ± 0.000205 mol s^-1 g^-1
  forward direction; rate law Michaelis-Menten; recombinant; pH 7, 30 °C; concentration(L-Leucyl-L-methionine) 0.001 to 0.04 M, Km(L-Leucyl-L-methionine) 0.0143 ± 0.0029 M, concentration(unknown compound) 0.02 mg/ml, Vmax 0.001078 ± 8.667e-05 mol s^-1 g^-1

Reaction: H2O + L-Leucyl-L-methionine <-> L-Leucine + L-Methionine (SABIO-RK)